Organism: Homo sapiens

Components:
1. PEX12 (Peroxisome assembly protein 12, UniProt O00623)
2. PEX10 (Peroxisome biogenesis factor 10, UniProt O60683)
3. PEX2 (Peroxisome biogenesis factor 2, UniProt P28328)

EC: 2.3.2.27
Reactome: R-HSA-8953904
hu.MAP: huMAP3_00777.1
Evidence: biological system reconstruction evidence based on inference from background scientific knowledge used in manual assertion (ECO:0005547)
References: PMID 24662292

Complex: PEX2-PEX10-PEX12 E3 ubiquitin ligase complex
Complex Portal accession: CPX-2649

E3 ubiquitin-ligase complex which forms a retrotranslocation channel required for the export of the PEX5 peroxisomal import -receptor (P50542) from peroxisomes to the cytosol, promoting PEX5 recycling. When receptor recycling is compromised, the receptor is polyubiquitylated by the complex, extracted from the ligase channel by another ATPase, and degraded by the proteasome.

Properties: Forms a triangular channel with a central pore from the five transmembrane segments of each protein and a cytosolic tower with their ring finger domains.

Gene Ontology: ubiquitin ligase complex (GO:0000151); ubiquitin-protein transferase activity (GO:0004842); protein import into peroxisome matrix (GO:0016558)